CCL24 (Homo sapiens): relations recorded in Comparative Toxicogenomics Database
Pathway Commons computed the links between genes from records about chemicals. Many just mean that two genes share a chemical or a treatment in the cited papers.

CCL24 has its expression controlled by ALB [PMID 30953400].
CCL24 is affected by 1-nitropyrene [PMID 19428942]; Arsenic [PMID 24675094, 25304211]; Arsenic Trioxide [PMID 19828696]; Lactic Acid [PMID 30851411]; N-acetyl-L-cysteine [PMID 26138014]; Zinc deficiency [PMID 18356318]; all-trans-retinoic acid [PMID 19828696, 33167477]; benzo[a]pyrene [PMID 27901495]; cadmium dichloride [PMID 26138014]; iron(2+) sulfate (anhydrous) [PMID 19428942]; silicon dioxide [PMID 19428942]; zinc dichloride [PMID 19428942].